Cilium organization enabled by kics2 Drer
GO-CAM causal activity model. Organism: Danio rerio.
Gene products: kics2

Activities:
1. activity of kics2 [PMID 39824192]
   is causally upstream of or within cilium organization [PMID 39824192]

2. activity of kics2 [PMID 39824192]
   is causally upstream of or within regulation of TORC1 signaling [PMID 39824192]